Caption: Central metabolic pathways of L. hongkongensis HLHK9 deduced from its genome sequence. The intermediary metabolic steps of tricarboxylic acid (TCA) cycle, gluconeogensis, glyoxylate cycle, pentose phosphate pathway, fatty acid and amino acid metabolism are shown. The function predictions were based on sequence similarity to proteins with experimentally verified functions. Individual pathways are shaded as indicated: yellow for gluconeogenesis, green for TCA cycle, and blue for pentose phosphate pathway. Arrows indicate the flow of intermediates.
Paper: General metabolism of Laribacter hongkongensis: a genome-wide analysis. Shirly O Curreem, et al. Cell Biosci. 2011;1:16-16. PMC3125206, F2
Pathway figure: Central metabolic pathways of L
